daunorubicin/doxorubicin transport system permease protein
KEGG ortholog K25140
Symbol: drrB

Functional classification:
- KEGG Orthology (KO) > Brite Hierarchies > Protein families: signaling and cellular processes > Transporters
- Transporters > ABC transporters, prokaryotic type > ABC-2 type and other transporters > Daunorubicin/doxorubicin transporter

Cross-references:
- COG: COG0842
- TC: 3.A.1.105.1

References:
- Guilfoile PG and Hutchinson CR. A bacterial analog of the mdr gene of mammalian tumor cells is present in Streptomyces peucetius, the producer of daunorubicin and doxorubicin. Proc Natl Acad Sci U S A 88:8553-7 (1991) PMID:1924314
